EC 7.1.1.2: NADH:ubiquinone reductase (H+-translocating) (BRENDA) (part 10 of 12)

Protein in Trypanosoma brucei: studied in [Fang 2002, Surve 2017]; brucei [Fang 2001]
Reaction and mechanism in Trypanosoma brucei: NADH + ubiquinone + 6 H+[side 1] = NAD+ + ubiquinol + 7 H+[side 2] (ping-pong mechanism) [Fang 2002]
Substrates and products in Trypanosoma brucei: NADH + O2 -> NAD+ + superoxide radical [Fang 2002]; NADH + oxidized 2,6-dichlorophenolindophenol + H+ -> NAD+ + reduced 2,6-dichlorophenolindophenol [Fang 2002]; NADH + ubiquinone -> NAD+ + ubiquinol [Fang 2002, Fang 2001]; NADH + ubiquinone-0 -> NAD+ + ubiquinol-0 [Fang 2002]; NADH + ubiquinone-1 -> NAD+ + ubiquinol-1 [Fang 2002]; NADH + ubiquinone-2 -> NAD+ + reduced ubiquinol-2 [Fang 2002]
Cofactors in Trypanosoma brucei: FMN (enzyme contains noncovalently bound FMN) [Fang 2002]; NADH [Fang 2002, Fang 2001]
Inhibitors (-) in Trypanosoma brucei: diphenyl iodonium (maximal inhibition after preincubation with NADH, more complete inhibition with the more hydrophobic electron acceptors such as ubiquinone-1 or ubiquinone-2 as electron acceptor compared to the more hydrophilic ones, such as ubiquinone-0 or dichloroindophenol) [Fang 2002]; flavone (insensitive to) [Fang 2002]; rotenone (rotenone-insensitive enzyme) [Fang 2002]; capsaicin [Fang 2001]; piercidin A [Fang 2001]; rotenone [Fang 2001]
Specific activity in Trypanosoma brucei: 4.8 µmol/min/mg [Fang 2002]
Function in Trypanosoma brucei: physiological function (inducible knockdown of NDH2 has a modest growth effect in bloodstream forms, but NDH2 null mutants, as well as inducible knockdowns in a complex I deficient back-ground, show a greater reduction in growth. Loss of NDH2 leads to reduced levels of acetate, which is required for several essential pathways in bloodstream form Trypanosoma brucei) [Surve 2017]
Localisation in Trypanosoma brucei: mitochondrial membrane (inner membrane) [Fang 2002]; mitochondrion (inner membrane) [Fang 2002]; mitochondrion (loosly bound to inner mitochondrial membrane) [Fang 2002]; mitochondrial membrane [Fang 2001]; mitochondrion (membrane) [Fang 2001]; mitochondrion [Surve 2017]
Source tissue in Trypanosoma brucei: procyclic form of the organism [Fang 2002, Fang 2001]
Subunits in Trypanosoma brucei: dimer (2 * 33000, SDS-PAGE) [Fang 2002]; four polypeptides, of 15000 Da, 20000 Da, 38000 Da and 51000 Da are identified as subunits of complex I by SDS-PAGE [Fang 2001]
Molecular weight in Trypanosoma brucei: 33000 Da (2 * 33000, SDS-PAGE) [Fang 2002]; 65000 Da (gel filtration) [Fang 2002]
pH optimum in Trypanosoma brucei: 6-6.5 [Fang 2002]
pH stability in Trypanosoma brucei: 4.5-9.5 (stable) [Fang 2002]
Purification in Trypanosoma brucei: partial [Fang 2001]
Names used in Trypanosoma brucei: NDH2 [Surve 2017]

Protein in Moorella thermoacetica: studied in [Bayer 1996]
Substrates and products in Moorella thermoacetica: NADH + 1,1'-carbamoylmethylviologen <=> NAD+ + reduced 1,1'-carbamoylmethylviologen [Bayer 1996]; NADH + anthraquinone-2,6-disulfonate -> NAD+ + ? [Bayer 1996]; NADH + FAD -> NAD+ + FADH2 [Bayer 1996]; NADH + ferricyanide -> NAD+ + H+ + ferrocyanide [Bayer 1996]; NADH + oxidized 2,6-dichlorophenolindophenol -> NAD+ + reduced 2,6-dichlorophenolindophenol [Bayer 1996]; NADH + oxidized 2,6-dichlorophenolindophenol + H+ -> NAD+ + reduced 2,6-dichlorophenolindophenol [Bayer 1996]; NADH + ubiquinone -> NAD+ + ubiquinol [Bayer 1996]; NADH + ubiquinone-0 -> NAD+ + ubiquinol-0 [Bayer 1996]
Cofactors in Moorella thermoacetica: NADH [Bayer 1996]
Metals and ions in Moorella thermoacetica: Iron (enzyme contains 10.6 atoms of iron and 12.7 atoms of sulfur per dodecamer) [Bayer 1996]
KM in Moorella thermoacetica: 0.25 mM for NAD+ [Bayer 1996]; 0.35 mM for ubiquinone-0 [Bayer 1996]; 0.4 mM for ferricyanide [Bayer 1996]; 0.55 mM for oxidized 2,6-dichlorophenolindophenol [Bayer 1996]; 0.55 mM for 1,1'-carbamoylmethylviologen [Bayer 1996]; 1 mM for 1,1'-carbamoylmethylviologen [Bayer 1996]; 1.1 mM for NADH [Bayer 1996]
Subunits in Moorella thermoacetica: dodecamer (12 * 17000, SDS-PAGE) [Bayer 1996]
Molecular weight in Moorella thermoacetica: 17000 Da (12 * 17000, SDS-PAGE) [Bayer 1996]; 200000 Da (non-denaturing PAGE) [Bayer 1996]; 210000 Da (gel filtration) [Bayer 1996]
pH optimum in Moorella thermoacetica: 5 (reduction of NAD+ with reduced methyl viologen) [Bayer 1996]; 10 (reaction with ferricyanide or 1,1'-carbamoylmethylviologen) [Bayer 1996]
Storage in Moorella thermoacetica: -15°C, 0.07 mg/ml enzyme, 0.1 M Tris/HCl, pH 8.0, 72 h, under anaerobic conditions, 70% loss of activity [Bayer 1996]; 4°C, 0.07 mg/ml enzyme, 0.1 M Tris/HCl, pH 8.0, 72 h, under anaerobic conditions, 75% loss of activity [Bayer 1996]; in liquid nitrogen, 5% loss of activity after 72 h [Bayer 1996]
Oxidation stability in Moorella thermoacetica: storage of 0.3 mg purified enzyme in 2 ml 0.1 M Tris/HCl, pH 8.0, for 24 h at 4°C, results in 15% inactivation under anaerobic conditions, 55% inactivation in presence of air [Bayer 1996]
Names used in Moorella thermoacetica: AMAPOR [Bayer 1996]; artificial mediator accepting pyridine nuclöeotide oxidoreductase [Bayer 1996]

Protein in Aquifex aeolicus: studied in [Peng 2003, Scheide 2002]
Substrates and products in Aquifex aeolicus: NADH + 6-decyl-ubiquinone -> NAD+ + 6-decyl-ubiquinol [Peng 2003]; 2 ferricyanide + NADH -> 2 ferrocyanide + NAD+ + H+ [Scheide 2002]; NADH + duroquinone -> NAD+ + duroquinol [Scheide 2002]; NADH + ubiquinone-2 -> NAD+ + ubiquinol-2 [Scheide 2002]
Cofactors in Aquifex aeolicus: NADH [Peng 2003]; NADH (no activity with NADPH) [Scheide 2002]
Inhibitors (-) in Aquifex aeolicus: 2-n-decyl-quinazoline-4-yl-amine (IC50: 0.0004 mM) [Peng 2003]; rotenone (IC50: 0.002 mM) [Peng 2003]
IC50 in Aquifex aeolicus: 0.0004 mM for 2-n-decyl-quinazoline-4-yl-amine (IC50: 0.0004 mM) [Peng 2003]; 0.002 mM for rotenone (IC50: 0.002 mM) [Peng 2003]
KM in Aquifex aeolicus: 0.01 mM for ubiquinone-2 [Scheide 2002]; 0.012 mM for NADH [Scheide 2002]
Specific activity in Aquifex aeolicus: 1.2 µmol/min/mg (NADH:duroquinone reductase activity) [Scheide 2002]; 1.3 µmol/min/mg (50°C, 0.02 mM ubiquinone-2 as substrate) [Scheide 2002]
Localisation in Aquifex aeolicus: membrane [Scheide 2002]
Subunits in Aquifex aeolicus: may contain up to 14 subunits [Peng 2003]
Molecular weight in Aquifex aeolicus: 520000 Da (above, gel filtration) [Peng 2003]; 550000 Da (sucrose density gradient centrifugation) [Scheide 2002]
pH optimum in Aquifex aeolicus: 9 [Scheide 2002]
pH range in Aquifex aeolicus: 8-10.3 (pH 8.0: about 60% of maximal activity, pH 10.3: about 30% of maximal activity) [Scheide 2002]
Temperature optimum in Aquifex aeolicus: 80 °C [Scheide 2002]
pI in Aquifex aeolicus: 6.2 (isoelectric focusing) [Peng 2003]
pH stability in Aquifex aeolicus: 4.5 (1 h, stable) [Peng 2003]; 9 (1 h, about 50% loss of activity) [Peng 2003]
Thermal stability in Aquifex aeolicus: 80 °C (half-life: 10 h) [Peng 2003]
Names used in Aquifex aeolicus: complex I [Peng 2003, Scheide 2002]; NADH:ubiquinone oxidoreductase [Peng 2003]; proton-pumping NADH:ubiquinone oxidoreductase [Scheide 2002]

Protein in Neurospora crassa: studied in [Leonard 1987, Grivennikova 2003a, Gabaldon 2005, Carneiro 2004]; rotenone-sensitive enzyme [Ise 1985]
Substrates and products in Neurospora crassa: NADH + ubiquinone -> NAD+ + ubiquinol [Leonard 1987, Ise 1985, Gabaldon 2005]
Cofactors in Neurospora crassa: NADH [Leonard 1987, Ise 1985, Gabaldon 2005, Carneiro 2004]; FAD [Carneiro 2004]
Metals and ions in Neurospora crassa: Ca2+ (dependent on) [Carneiro 2004]
Activators (+) in Neurospora crassa: the enzyme exists in two kinetically and structurally distinct slowly interconvertible forms, active form A and de-activated form D. Continous slow cycling between form A and form D occurs during the steady-state operation of complex I in the mitochondria [Grivennikova 2003a]
Inhibitors (-) in Neurospora crassa: rotenone (mitochondria contain two different NADH:ubiquinone reductases. One enzyme oxidizes endogenous NADH, couples electron transfer to proton translocation and is inhibited by rotenone, the other enzyme oxidizes exogenous NADH without proton tranlocation and is insensitive to rotenone. The activity of the rotenone-insensitive enzyme highly exceeds the activity of the rotenone-sensitive enzyme) [Ise 1985]; rotenone [Carneiro 2004]
Function in Neurospora crassa: physiological function (NDE2 is the main external dehydrogenase responsible for the oxidation of cytosolic NADH and NADPH under physiological conditions) [Carneiro 2004]
Expression in Neurospora crassa: down-regulated (the gene encoding the alternative NADH dehydrogenases NDE2 is drastically down-regulated from early to late exponential growth, its transcript is severely reduced and/or absent in late exponential phase) [Carneiro 2004]
Localisation in Neurospora crassa: mitochondrion [Leonard 1987]; mitochondrion (the mitochondrial multienzyme-complex is of dual origin. 6 of the at least 22 subunits with MW of 70000 Da, 48000 Da, 37000 Da, 25000 Da, 22000 Da and 18000 Da are synthesized in mitochondria. 11 subunits are synthesized in the cytoplasm) [Ise 1985]; mitochondrial membrane [Grivennikova 2003a]; mitochondrion (DE2 faces the intermembrane space) [Carneiro 2004]
Subunits in Neurospora crassa: consists of about 25 different subunits [Leonard 1987]; consists of 35 subunits [Gabaldon 2005]
Molecular weight in Neurospora crassa: 610000 Da (calculation from sedimentation data) [Leonard 1987]; the enzyme exists in two kinetically and structurally distinct slowly interconvertible forms, active form A and de-activated form D. Continous slow cycling between form A and form D occurs during the steady-state operation of complex I in the mitochondria [Grivennikova 2003a]; 64660 Da (calculated from amino acid sequence) [Carneiro 2004]
Crystal structure in Neurospora crassa: membrane crystals of the enzyme complex are prepared by adding mixed phospholipid-Triton X-100 micelles and then removing the Triton by dialysis [Leonard 1987]
Names used in Neurospora crassa: complex I [Grivennikova 2003a, Gabaldon 2005]; NADH:ubiquinone oxidoreductase [Grivennikova 2003a, Gabaldon 2005]; external alternative NAD(P)H dehydrogenase [Carneiro 2004]; NDE2 [Carneiro 2004]

Protein in Acidianus ambivalens: studied in [Gomes 2001]; strain DSM 3772 [Brito 2006]
Natural substrates and products in Acidianus ambivalens: NADH + ubiquinone -> ? (enzyme is involved in respiratory chain) [Gomes 2001]
Substrates and products in Acidianus ambivalens: 2 ferricyanide + NADH -> 2 ferrocyanide + NAD+ + H+ [Gomes 2001]; NADH + caldariellaquinone -> NAD+ + caldariellaquinol [Gomes 2001]; NADH + ubiquinone -> NAD+ + ubiquinol [Gomes 2001, Brito 2006]; NADH + ubiquinone-1 -> NAD+ + ubiquinol-1 [Gomes 2001]; NADH + ubiquinone-2 -> NAD+ + reduced ubiquinol-2 [Gomes 2001]
Cofactors in Acidianus ambivalens: NADH [Gomes 2001, Brito 2006]; FAD [Brito 2006]
Metals and ions in Acidianus ambivalens: Iron (contains no Fe-S clusters) [Gomes 2001]
KM in Acidianus ambivalens: 0.006 mM for NADH [Gomes 2001]
Localisation in Acidianus ambivalens: membrane [Brito 2006]
Subunits in Acidianus ambivalens: monomer (1 * 47000, SDS-PAGE) [Gomes 2001]; monomer (1 * 50000, SDS-PAGE) [Brito 2006]
Molecular weight in Acidianus ambivalens: 47000 Da (1 * 47000, SDS-PAGE) [Gomes 2001]; 60000 Da (gel filtration) [Gomes 2001]; 50000 Da (SDS-PAGE) [Brito 2006]
Temperature range in Acidianus ambivalens: 35-80 °C (activity increases 4fold from 35°C to 80°C, the maximal possible operating temperature) [Gomes 2001]
Crystal structure in Acidianus ambivalens: sitting drop vapour diffusion method [Brito 2006]
Purification in Acidianus ambivalens: HiLoad column chromatography, DEAE Sepharose fast flow column chromatography, Superdex S-200 gel filtration and Q-Sepharose column chromatography [Brito 2006]
Names used in Acidianus ambivalens: NADH:caldariella quinone oxidoreductase [Gomes 2001]; NDH-II [Gomes 2001]; NDH-2 [Brito 2006]; type 2 NADH:quinone oxidoreductase [Brito 2006]

Protein in Caenorhabditis elegans: studied in [Grad 2006, Gabaldon 2005, DeCorby 2007]
Natural substrates and products in Caenorhabditis elegans: NADH + H+ + ubiquinone -> NAD+ + ubiquinol [DeCorby 2007]
Substrates and products in Caenorhabditis elegans: NADH + 2,3-dimethoxy-5-methyl-6-[(6-methyl-2,3-dihydroimidazo[2,1-b][1,3]thiazol-5-yl)methyl]benzo-1,4-quinone -> NAD+ + ? [Grad 2006]; NADH + ubiquinone -> NAD+ + ubiquinol [Gabaldon 2005]
Cofactors in Caenorhabditis elegans: NADH [Grad 2006, Gabaldon 2005, DeCorby 2007]; FAD (noncovalently bound) [DeCorby 2007]; Ndi1p lacks iron sulfur clusters [DeCorby 2007]
Activators (+) in Caenorhabditis elegans: riboflavin (0.001 mg/ml) [Grad 2006]
Inhibitors (-) in Caenorhabditis elegans: rotenone (0.002 mg/ml) [Grad 2006]
Function in Caenorhabditis elegans: physiological function (Ndi1p functionally interacts with the nematode respiratory chain and contributes to the formation of the mitochondrial membrane potential in vivo. Ndi1p expression results in significantly improved reproductive success, better survival under conditions of oxidative stress, fewer signs of premature aging, increased respiration rates and a complete restoration of the in vivo mitochondrial membrane potential in Caenorhabditis elegans nuo-1 mutants. However, Ndi1p is not able to fully replace complex I and cannot support larval development when complex I is missing) [DeCorby 2007]
Localisation in Caenorhabditis elegans: mitochondrion [Grad 2006, DeCorby 2007]
Variants in Caenorhabditis elegans: A352V (mutation in the 51 kDa subunit, shows mildly decreased NADH-dependent respiration and lactic acidosis) [Grad 2006]; A443F (mutation in the 51 kDa subunit, shows decreased NADH-dependent respiration and lactic acidosis) [Grad 2006]; T434M (mutation in the 51 kDa subunit, shows decreased NADH-dependent respiration and lactic acidosis) [Grad 2006]
Molecular weight in Caenorhabditis elegans: 51000 Da (nuo-I subunit of wild type enzyme, SDS-PAGE) [Grad 2006]; 950000 Da (whole wild type enzyme, SDS-PAGE) [Grad 2006]; 53000 Da (SDS-PAGE) [DeCorby 2007]
Application in Caenorhabditis elegans: medicine (gene therapy approaches involving Ndi1p may offer substantial clinical benefits in cases of complex I deficiency) [DeCorby 2007]
Names used in Caenorhabditis elegans: complex I [Grad 2006, Gabaldon 2005]; NADH-ubiquinone oxidoreductase [Grad 2006]; NADH:ubiquinone oxidoreductase [Gabaldon 2005]; alternative NADH:ubiquinone oxidoreductase [DeCorby 2007]; Ndi1p [DeCorby 2007]

Protein in Beta vulgaris: studied in [Soole 1991, Rasmusson 1994]
Natural substrates and products in Beta vulgaris: NADH + ubiquinone -> ? (NADH-ubiquinone reductase complex I is involved in the respiratory chain) [Rasmusson 1994]
Substrates and products in Beta vulgaris: 2 ferricyanide + NADH -> 2 ferrocyanide + NAD+ + H+ [Soole 1991]; no transhydrogenase activity with NADPH [Soole 1991]; NADH + ubiquinone -> NAD+ + ubiquinol [Soole 1991, Rasmusson 1994]; NADPH + H+ + ubiquinone-1 -> NADP+ + ubiquinol-1 (at a slow rate) [Soole 1991]
Cofactors in Beta vulgaris: NADH [Soole 1991, Rasmusson 1994]
Inhibitors (-) in Beta vulgaris: Mersalyl (0.3 mM, 77% inhibition of NADH-ubiquinone-1 reductase activity, 96% inhibition of NADH-potassium ferricyanide reductase activity) [Soole 1991]; NAD+ (4 mM, 19% inhibition of NADH-ubiquinone-1 reductase activity) [Soole 1991]; Dicyclohexylcarbodiimide [Rasmusson 1994]; rotenone [Rasmusson 1994]
KM in Beta vulgaris: 0.019 mM for NADH (reaction with ubiquinone-1) [Soole 1991]; 0.055 mM for ferricyanide [Soole 1991]; 0.143 mM for ubiquinone-1 [Soole 1991]; 0.001 mM for NADH [Rasmusson 1994]
Specific activity in Beta vulgaris: 3.4 µmol/min/mg [Soole 1991]
Localisation in Beta vulgaris: mitochondrial membrane (inner membrane) [Soole 1991]; mitochondrion (inner membrane) [Soole 1991]; mitochondrion [Rasmusson 1994]
Subunits in Beta vulgaris: isolated complex contains 14 major polypeptides [Soole 1991]; about 15 polypeptides including that at 80000 Da, 54000 Da, 53000 Da, 51000 Da, 27000 Da, 25000 Da and 22000 Da cross react with polyclonal antibodies raised against complex I from Neurospora crassa [Rasmusson 1994]
Molecular weight in Beta vulgaris: several molecular mass forms of the purified complex exist [Rasmusson 1994]

Protein in Sulfolobus acidocaldarius: studied in [Wakao 1987]
Substrates and products in Sulfolobus acidocaldarius: NADH + benzoquinone -> NAD+ + benzoquinol [Wakao 1987]; NADH + caldariellaquinone -> NAD+ + caldariellaquinol [Wakao 1987]; NADH + naphthoquinone -> NAD+ + naphthoquinol [Wakao 1987]; NADH + oxidized 2,6-dichlorophenolindophenol + H+ -> NAD+ + reduced 2,6-dichlorophenolindophenol [Wakao 1987]; NADH + ubiquinone -> NAD+ + ubiquinol [Wakao 1987]
Cofactors in Sulfolobus acidocaldarius: flavin (enzyme contains 1.4 mol flavin per mol of enzyme) [Wakao 1987]; NADH [Wakao 1987]
Activators (+) in Sulfolobus acidocaldarius: FAD (0.1 mM, about 2fold stimulation) [Wakao 1987]
Inhibitors (-) in Sulfolobus acidocaldarius: Triton X-100 [Wakao 1987]
KM in Sulfolobus acidocaldarius: 0.05 mM for naphthoquinone [Wakao 1987]; 0.1 mM for benzoquinone [Wakao 1987]
Subunits in Sulfolobus acidocaldarius: dimer (2 * 50000, SDS-PAGE) [Wakao 1987]
Molecular weight in Sulfolobus acidocaldarius: 50000 Da (2 * 50000, SDS-PAGE) [Wakao 1987]; 95000 Da (gel filtration) [Wakao 1987]
pH optimum in Sulfolobus acidocaldarius: 4.5 (reaction with ferricyanide) [Wakao 1987]; 7.5 (reaction with 2,6-dichlorophenolindophenol) [Wakao 1987]
pH range in Sulfolobus acidocaldarius: 3.5-7 (50% of maximal activity at pH 3.5 and 7.0, reaction with ferricyanide) [Wakao 1987]
pH stability in Sulfolobus acidocaldarius: 4 (25°C, stable for at least 1 h) [Wakao 1987]; 7 (100°C, 15 min, 30% loss of activity) [Wakao 1987]
Thermal stability in Sulfolobus acidocaldarius: 25 °C (pH 4, stable for at least 1 h) [Wakao 1987]; 100 °C (pH 7, 15 min, 30% loss of activity) [Wakao 1987]

Protein in Corynebacterium glutamicum: studied in [Matsushita 2001, Nantapong 2005]
Substrates and products in Corynebacterium glutamicum: ubiquinone-1 + NADH + H+ -> ubiquinol-1 + NAD+ (the protein shows NADH-ubiquinone-1 oxidoreductase activity, NADPH oxidase (EC 1.6.3.1) and NADPH-ubiquinone-1 oxidoreductase (EC 1.6.5.2) activities) [Matsushita 2001]; NADH + ubiquinone-1 -> NAD+ + ubiquinol-1 [Nantapong 2005]; NADH + ubiquinone-2 -> NAD+ + ubiquinol-2 [Nantapong 2005]
Cofactors in Corynebacterium glutamicum: NADH [Matsushita 2001, Nantapong 2005]; FAD [Nantapong 2005]
KM in Corynebacterium glutamicum: 0.0032 mM for ubiquinone-2 (at pH 7.0) [Nantapong 2005]; 0.0041 mM for ubiquinone-1 (at pH 7.0) [Nantapong 2005]; 0.0116 mM for NADH (at pH 7.0) [Nantapong 2005]
Specific activity in Corynebacterium glutamicum: 44 µmol/min/mg (membrane extract) [Nantapong 2005]; 273 µmol/min/mg (after 6.2fold purification) [Nantapong 2005]
Localisation in Corynebacterium glutamicum: membrane [Matsushita 2001]
Subunits in Corynebacterium glutamicum: x * 55000, SDS-PAGE [Matsushita 2001]
Molecular weight in Corynebacterium glutamicum: 55000 Da (x * 55000, SDS-PAGE) [Matsushita 2001]; 55000 Da (SDS-PAGE) [Nantapong 2005]
pH optimum in Corynebacterium glutamicum: 6.5 [Matsushita 2001]
pH range in Corynebacterium glutamicum: 5.5-7.5 (pH 5.5: about 80% of maximal activity, pH 7.5: about 85% of maximal activity) [Matsushita 2001]
Temperature optimum in Corynebacterium glutamicum: 25 °C (assay at) [Matsushita 2001]
Purification in Corynebacterium glutamicum: DEAE Toyopearl gel filtration and Heparin-Sepharose column chromatography [Nantapong 2005]
Names used in Corynebacterium glutamicum: NADH:ubiquinone-1 oxidoreductase [Nantapong 2005]; NDH-2 [Nantapong 2005]

Protein in Cricetulus griseus: studied in [Yadava 2008]
Inhibitors (-) in Cricetulus griseus: rotenone [Yadava 2008]
Localisation in Cricetulus griseus: mitochondrion [Yadava 2008]
Source tissue in Cricetulus griseus: CCL16-B2 cell and V79-G18 cell [Yadava 2008]
Variants in Cricetulus griseus: S2A (mutant of phosphorylated subunit ESSS, shows lower levels of mature protein and a significantly reduced complex I activity) [Yadava 2008]; S2A/S8A (double mutant of phosphorylated subunit ESSS, mutant protein causes a complete failure to assemble) [Yadava 2008]; S2E (mutant of phosphorylated subunit ESSS, shows lower levels of mature protein and a significantly reduced complex I activity) [Yadava 2008]; S30A (mutant of phosphorylated subunit ESSS, shows lower levels of mature protein and a significantly reduced complex I activity) [Yadava 2008]; S30E (mutant of phosphorylated subunit ESSS, shows lower levels of mature protein and a significantly reduced complex I activity) [Yadava 2008]; S55A (mutant of phosphorylated subunit MWFE, functional complex I can be assembled, mutant protein is expressed at a lower level compared to the wild-type protein) [Yadava 2008]; S55D (mutant of phosphorylated subunit MWFE, assembly of complex I is completely blocked) [Yadava 2008]; S55E (mutant of phosphorylated subunit MWFE, assembly of complex I is completely blocked) [Yadava 2008]; S55Q (mutant of phosphorylated subunit MWFE, assembly of complex I is completely blocked) [Yadava 2008]; S8A (mutant of phosphorylated subunit ESSS, shows lower levels of mature protein and a significantly reduced complex I activity) [Yadava 2008]; S8E (mutant of phosphorylated subunit ESSS, shows lower levels of mature protein and a significantly reduced complex I activity) [Yadava 2008]; T21A (mutant of phosphorylated subunit ESSS, shows lower levels of mature protein and a significantly reduced complex I activity) [Yadava 2008]; T21E (mutant of phosphorylated subunit ESSS, shows lower levels of mature protein and a significantly reduced complex I activity) [Yadava 2008]
Cloning in Cricetulus griseus: constitutive expression of the tagged wild type, or mutant MWFE or ESSS proteins via a pTRIDENT-neo (tricistronic) vector with the EF1alpha promoter [Yadava 2008]
Application in Cricetulus griseus: if phosphorylation occurs in vivo, effects on complex I activity are significant [Yadava 2008]
Names used in Cricetulus griseus: complex I [Yadava 2008]; NADH-ubiquinone oxidoreductase [Yadava 2008]

Protein in Zea mays: studied in [Pupillo 1982, Darie 2005]
Substrates and products in Zea mays: NADH + ubiquinone -> NAD+ + ubiquinol [Darie 2005]
Cofactors in Zea mays: NADH [Pupillo 1982, Darie 2005]
Localisation in Zea mays: chloroplast [Darie 2005]
Source tissue in Zea mays: whole plant (etiolated cell) [Pupillo 1982]; mesophyll [Darie 2005]
Subunits in Zea mays: monomer (1 * 550000, SDS-PAGE) [Darie 2005]; tetradecamer [Darie 2005]
Molecular weight in Zea mays: 12000 Da (subunit NdhE) [Darie 2005]; 18000 Da (subunit NdhJ) [Darie 2005]; 28000 Da (subunit NdhK) [Darie 2005]; 46000 Da (subunit NdhH) [Darie 2005]; 250000 Da (soluble subcomplex) [Darie 2005]; 300000 Da (membrane subcomplex) [Darie 2005]; 550000 Da (whole enzyme consisting of membrane and soluble subcomplex, SDS-PAGE) [Darie 2005]
Thermal stability in Zea mays: 62 °C (irreversibly inactictivated after 1 minute) [Pupillo 1982]
Names used in Zea mays: complex I [Darie 2005]; NADH:ubiquinone oxidoreductase [Darie 2005]; Ndh complex [Darie 2005]

Protein in Methylococcus capsulatus: studied in [Cook 2002]
Natural substrates and products in Methylococcus capsulatus: the enzyme mediates electron transfer to particulate methane monooxygenase [Cook 2002]
Substrates and products in Methylococcus capsulatus: NADH + coenzyme Q10 -> ? [Cook 2002]; NADH + duroquinone -> NAD+ + ? [Cook 2002]; NADH + menadione -> NAD+ + menadiol [Cook 2002]; NADH + menaquinone + H+ -> NAD+ + menaquinol [Cook 2002]
Cofactors in Methylococcus capsulatus: FAD [Cook 2002]; no activity with NADPH [Cook 2002]; NADH (no activity with NADPH) [Cook 2002]
Inhibitors (-) in Methylococcus capsulatus: Amytal (0.5 mM, 50% inhibition) [Cook 2002]; no inhibition by rotenone up to 0.25 mM and flavone [Cook 2002]
KM in Methylococcus capsulatus: 0.1 mM for menaquinone [Cook 2002]; 0.297 mM for coenzyme Q10 [Cook 2002]; 0.489 mM for duroquinone [Cook 2002]
Specific activity in Methylococcus capsulatus: 55 µmol/min/mg [Cook 2002]
Subunits in Methylococcus capsulatus: monomer (1 * 36000, SDS-PAGE) [Cook 2002]
Molecular weight in Methylococcus capsulatus: 36000 Da (1 * 36000, SDS-PAGE) [Cook 2002]
Names used in Methylococcus capsulatus: NDH-2 [Cook 2002]; type-2 NADH:quinone oxidoreductase [Cook 2002]

Protein in Bacillus subtilis: studied in [Yagi 1990, Gyan 2006]; genes mrpA or mrpD [Moparthi 2011]
Natural substrates and products in Bacillus subtilis: NADH + ubiquinone + 6 H+[side 1] -> NAD+ + ubiquinol + 7 H+[side 2] [Moparthi 2011]
Substrates and products in Bacillus subtilis: NADH + ubiquinone -> NAD+ + ubiquinol [Yagi 1990, Gyan 2006]
Cofactors in Bacillus subtilis: NADH [Yagi 1990, Gyan 2006, Moparthi 2011]
Inhibitors (-) in Bacillus subtilis: capsaicin (no inhibition of enzymes where the energy couling site is absent) [Yagi 1990]
Function in Bacillus subtilis: evolution (the complex I subunits NuoL, NuoM and NuoN are homologous to two proteins, MrpA and MrpD, from one particular class of Na+/H+ antiporters. In many bacteria MrpA and MrpD are encoded by an operon comprising 6-7 conserved genes) [Moparthi 2011]; malfunction (deletion of either mrpA or mrpD from the Bacillus subtilis chromosome resulted in a Na+ and pH sensitive growth phenotype. NuoL can rescue Bacillus subtilis DELTAmrpA, but improved the growth of Bacillus subtilis DELTAmrpD only slightly. NuoN can restore the wild type properties of Bacillus subtilis DELTAmrpD, but has no effect on the ?mrpA strain. Expression of NuoM does not result in any growth improvement under these conditions. This reveals that the complex I subunits NuoL, NuoM and NuoN also demonstrate functional specializations) [Moparthi 2011]; physiological function (MrpA transports Na+ whereas MrpD transports H+ in opposite directions, resulting in antiporter activity, besides one Na+ channel, NuoL, and two H+ channels, NuoM and NuoN, are present.) [Moparthi 2011]
Localisation in Bacillus subtilis: membrane [Yagi 1990]
Variants in Bacillus subtilis: construction of mrpA or mrpD deletion mutant strains, the deletion strains can be complemented in trans by their respective Mrp protein, but expression of MrpA in the Bacillus subtilis DELTAmrpD strain and vice versa does not improve growth at pH 7.4, mutant strains growth phenotypes, overview [Moparthi 2011]
Cloning in Bacillus subtilis: expressed in Escherichia coli [Gyan 2006]; expression of recombinant enzyme subunits in Escherichia coli, quantitative expression analysis [Moparthi 2011]
Names used in Bacillus subtilis: NADH dehydrogenase 1 [Gyan 2006]; NDH [Gyan 2006]; NDH-1 [Gyan 2006]; complex I [Moparthi 2011]; NADH:ubiquinone oxidoreductase [Moparthi 2011]

References:
[Soole 1991] Soole, K.L.; Dry, I.B.; Wiskich, J.T. Partial purification and characterization of complex I, NADH:ubiquinone reductase, from the inner membrane of beetroot mitochondria (1991), Plant Physiol., 98, 588-594.
[Leonard 1987] Leonard, K.; Haiker, H.; Weiss, H. Three-dimensional structure of NADH: ubiquinone reductase (complex I) from Neurospora mitochondria determined by electron microscopy of membrane crystals (1987), J. Mol. Biol., 194, 277-286.
[Ise 1985] Ise, W.; Haiker, H.; Weiss, H. Mitochondrial translation of subunits of the rotenone-sensitive NADH:ubiquinone reductase in Neurospora crassa (1985), EMBO J., 4, 2075-2080.
[Fang 2002] Fang, J.; Beattie, D.S. Novel FMN-containing rotenone-insensitive NADH dehydrogenase from Trypanosoma brucei mitochondria: isolation and characterization (2002), Biochemistry, 41, 3065-3072.
[Rasmusson 1994] Rasmusson, A.G.; Mendel-Hartvig, J.; Meller, I.M.; Wiskich, J.T. Isolation of the rotenone-sensitive NADH-ubiquinone reductase (complex I) from red beet mitochondria (1994), Physiol. Plant., 90, 607-615.
[Fang 2001] Fang, J.; Wang, Y.; Beattie, D.S. Isolation and characterization of complex I, rotenone-sensitive NADH:ubiquinone oxidoreductase, from the procyclic forms of Trypanosoma brucei (2001), Eur. J. Biochem., 268, 3075-3082.
[Yagi 1990] Yagi, T. Inhibition by capsaicin of NADH-quinone oxidoreductase is correlated with the presence of energy-coupling site 1 in various organisms (1990), Arch. Biochem. Biophys., 281, 305-311.
[Wakao 1987] Wakao, H.; Wakagi, T.; Oshima, T. Purification and properties of NADH dehydrogenase from a thermoacidophilic archaebacterium, Sulfolobus acidocaldarius (1987), J. Biochem., 102, 255-262.
[Gomes 2001] Gomes, C.M.; Bandeiras, T.M.; Teixeira, M. A new type-II NADH dehydrogenase from the archaeon Acidianus ambivalens: characterization and in vitro reconstitution of the respiratory chain (2001), J. Bioenerg. Biomembr., 33, 1-8.
[Bayer 1996] Bayer, M.; Walter, K.; Simon, H. Purification and partial characterization of a reversible artificial mediator accepting NADH oxidoreductase from Clostridium thermoaceticum (1996), Eur. J. Biochem., 239, 686-691.
[Matsushita 2001] Matsushita, K.; Otofuji, A.; Iwahashi, M.; Toyama, H.; Adachi, O. NADH dehydrogenase of Corynebacterium glutamicum. Purification of an NADH dehydrogenase II homolog able to oxidize NADPH (2001), FEMS Microbiol. Lett., 204, 271-276.
[Pupillo 1982] Pupillo, P.; de Luca, L. Pyridine nucleotide-linked dehydrogenases (quinone dependent) in plasma membrane and endoplasmatic reticulum of plant cells (1982), Dev. Plant Biol., 7, 321-328.
[Cook 2002] Cook, S.A.; Shiemke, A.K. Evidence that a type-2 NADH:quinone oxidoreductase mediates electron transfer to particulate methane monooxygenase in Methylococcus capsulatus (2002), Arch. Biochem. Biophys., 398, 32-40.
[Grivennikova 2003a] Grivennikova, V.G.; Serebryanaya, D.V.; Isakova, E.P.; Belozerskaya, T.A.; Vinogradov, A.D. The transition between active and de-activated forms of NADH:ubiquinone oxidoreductase (Complex I) in the mitochondrial membrane of Neurospora crassa (2003), Biochem. J., 369, 619-626.
[Peng 2003] Peng, G.; Fritzsch, G.; Zickermann, V.; Schagger, H.; Mentele, R.; Lottspeich, F.; Bostina, M.; Radermacher, M.; Huber, R.; Stetter, K.O.; Michel, H. Isolation, characterization and electron microscopic single particle analysis of the NADH:ubiquinone oxidoreductase (complex I) from the hyperthermophilic eubacterium Aquifex aeolicus (2003), Biochemistry, 42, 3032-3039.
[Scheide 2002] Scheide, D.; Huber, R.; Friedrich, T. The proton-pumping NADH:ubiquinone oxidoreductase (complex I) of Aquifex aeolicus (2002), FEBS Lett., 512, 80-84.
[Grad 2006] Grad, L.I.; Lemire, B.D. Riboflavin enhances the assembly of mitochondrial cytochrome c oxidase in C. elegans NADH-ubiquinone oxidoreductase mutants (2006), Biochim. Biophys. Acta, 1757, 115-122.
[Brito 2006] Brito, J.A.; Bandeiras, T.M.; Teixeira, M.; Vonrhein, C.; Archer, M. Crystallisation and preliminary structure determination of a NADH:quinone oxidoreductase from the extremophile Acidianus ambivalens (2006), Biochim. Biophys. Acta, 1764, 842-845.
[Nantapong 2005] Nantapong, N.; Otofuji, A.; Migita, C.T.; Adachi, O.; Toyama, H.; Matsushita, K. Electron transfer ability from NADH to menaquinone and from NADPH to oxygen of type II NADH dehydrogenase of Corynebacterium glutamicum (2005), Biosci. Biotechnol. Biochem., 69, 149-159.
[Darie 2005] Darie, C.C.; Biniossek, M.L.; Winter, V.; Mutschler, B.; Haehnel, W. Isolation and structural characterization of the Ndh complex from mesophyll and bundle sheath chloroplasts of Zea mays (2005), FEBS J., 272, 2705-2716.
[Gyan 2006] Gyan, S.; Shiohira, Y.; Sato, I.; Takeuchi, M.; Sato, T. Regulatory loop between redox sensing of the NADH/NAD(+) ratio by Rex (YdiH) and oxidation of NADH by NADH dehydrogenase Ndh in Bacillus subtilis (2006), J. Bacteriol., 188, 7062-7071.
[Gabaldon 2005] Gabaldon, T.; Rainey, D.; Huynen, M.A. Tracing the evolution of a large protein complex in the eukaryotes, NADH:ubiquinone oxidoreductase (Complex I) (2005), J. Mol. Biol., 348, 857-870.
[Yadava 2008] Yadava, N.; Potluri, P.; Scheffler, I.E. Investigations of the potential effects of phosphorylation of the MWFE and ESSS subunits on complex I activity and assembly (2008), Int. J. Biochem. Cell Biol., 40, 447-460.
[Carneiro 2004] Carneiro, P.; Duarte, M.; Videira, A. The main external alternative NAD(P)H dehydrogenase of Neurospora crassa mitochondria (2004), Biochim. Biophys. Acta, 1608, 45-52.
[DeCorby 2007] DeCorby, A.; Gaskova, D.; Sayles, L.; Lemire, B. Expression of Ndi1p, an alternative NADH:ubiquinone oxidoreductase, increases mitochondrial membrane potential in a C. elegans model of mitochondrial disease (2007), Biochim. Biophys. Acta, 1767, 1157-1163.
[Moparthi 2011] Moparthi, V.K.; Kumar, B.; Mathiesen, C.; Haegerhaell, C. Homologous protein subunits from Escherichia coli NADH:quinone oxidoreductase can functionally replace MrpA and MrpD in Bacillus subtilis (2011), Biochim. Biophys. Acta, 1807, 427-436.
[Surve 2017] Surve, S.V.; Jensen, B.C.; Heestand, M.; Mazet, M.; Smith, T.K.; Bringaud, F.; Parsons, M.; Schnaufer, A. NADH dehydrogenase of Trypanosoma brucei is important for efficient acetate production in bloodstream forms (2017), Mol. Biochem. Parasitol., 211, 57-61 .